Pathway: phospholipid metabolism
Organism: Salmonella paratyphi A (strain ATCC 9150 / SARB42)

Class: Lipid metabolism

Member: Phosphate acyltransferase, gene plsX (SPA1659), UniProt Q5PGU0, EC 2.3.1.274
  a fatty acyl-[ACP] + phosphate = an acyl phosphate + holo-[ACP] [RHEA:42292]
  Location: Cytoplasm
  Function: Catalyzes the reversible formation of acyl-phosphate (acyl-PO(4)) from acyl-[acyl-carrier-protein] (acyl-ACP). This enzyme utilizes acyl-ACP as fatty acyl donor, but not acyl-CoA.
  Evidence for the pathway: by sequence model
Member: Glycerol-3-phosphate acyltransferase, gene plsY (SPA3075), UniProt Q5PC79, EC 2.3.1.15, 2.3.1.n5
  sn-glycerol 3-phosphate + an acyl-CoA = a 1-acyl-sn-glycero-3-phosphate + CoA [RHEA:15325]
  a fatty acyl-[ACP] + sn-glycerol 3-phosphate = a 1-acyl-sn-glycero-3-phosphate + holo-[ACP] [RHEA:42300]
  Location: Cell inner membrane; Multi-pass membrane protein
  Function: Catalyzes the transfer of an acyl group from acyl-ACP to glycerol-3-phosphate (G3P) to form lysophosphatidic acid (LPA). This enzyme can also utilize acyl-CoA as fatty acyl donor, but not acyl-PO(4).
  Evidence for the pathway: by sequence model
